Organism: Nostoc sp. (strain PCC 7120 / SAG 25.82 / UTEX 2576)

Member: D-alanine--D-alanine ligase, gene ddl (all0980), UniProt Q8YY71, EC 6.3.2.4
  2 D-alanine + ATP = D-alanyl-D-alanine + ADP + phosphate + H(+) [RHEA:11224]
  Cofactors: Mg(2+), Mn(2+)
  Location: Cytoplasm
  Evidence for the pathway: by sequence model
Member: Phospho-N-acetylmuramoyl-pentapeptide-transferase, gene mraY (all4316), UniProt Q8YP83, EC 2.7.8.13
  UDP-N-acetyl-alpha-D-muramoyl-L-alanyl-gamma-D-glutamyl-meso-2,6-diaminopimeloyl-D-alanyl-D-alanine + di-trans,octa-cis-undecaprenyl phosphate = di-trans,octa-cis-undecaprenyl diphospho-N-acetyl-alpha-D-muramoyl-L-alanyl-D-glutamyl-meso-2,6-diaminopimeloyl-D-alanyl-D-alanine + UMP [RHEA:28386]
  Cofactors: Mg(2+)
  Location: Cell inner membrane; Multi-pass membrane protein
  Function: Catalyzes the initial step of the lipid cycle reactions in the biosynthesis of the cell wall peptidoglycan: transfers peptidoglycan precursor phospho-MurNAc-pentapeptide from UDP-MurNAc-pentapeptide onto the lipid carrier undecaprenyl phosphate, yielding undecaprenyl-pyrophosphoryl-MurNAc-pentapeptide, known as lipid I.
  Evidence for the pathway: by sequence model
Member: UDP-N-acetylglucosamine 1-carboxyvinyltransferase, gene murA (all0174), UniProt Q8Z0C4, EC 2.5.1.7
  phosphoenolpyruvate + UDP-N-acetyl-alpha-D-glucosamine = UDP-N-acetyl-3-O-(1-carboxyvinyl)-alpha-D-glucosamine + phosphate [RHEA:18681]
  Location: Cytoplasm
  Evidence for the pathway: by sequence model
Member: UDP-N-acetylenolpyruvoylglucosamine reductase, gene murB (alr5066), UniProt Q8YM74, EC 1.3.1.98
  UDP-N-acetyl-alpha-D-muramate + NADP(+) = UDP-N-acetyl-3-O-(1-carboxyvinyl)-alpha-D-glucosamine + NADPH + H(+) [RHEA:12248]
  Cofactors: FAD
  Location: Cytoplasm
  Evidence for the pathway: by sequence model
Member: UDP-N-acetylmuramate--L-alanine ligase, gene murC (alr5065), UniProt Q8YM75, EC 6.3.2.8
  UDP-N-acetyl-alpha-D-muramate + L-alanine + ATP = UDP-N-acetyl-alpha-D-muramoyl-L-alanine + ADP + phosphate + H(+) [RHEA:23372]
  Location: Cytoplasm
  Function: Cell wall formation.
  Evidence for the pathway: by sequence model
Member: UDP-N-acetylmuramoylalanine--D-glutamate ligase, gene murD (alr4112), UniProt Q8YPS9, EC 6.3.2.9
  UDP-N-acetyl-alpha-D-muramoyl-L-alanine + D-glutamate + ATP = UDP-N-acetyl-alpha-D-muramoyl-L-alanyl-D-glutamate + ADP + phosphate + H(+) [RHEA:16429]
  Location: Cytoplasm
  Evidence for the pathway: by sequence model
Member: UDP-N-acetylmuramoyl-L-alanyl-D-glutamate--2,6-diaminopimelate ligase, gene murE (all1663), UniProt Q8YWF0, EC 6.3.2.13
  UDP-N-acetyl-alpha-D-muramoyl-L-alanyl-D-glutamate + meso-2,6-diaminopimelate + ATP = UDP-N-acetyl-alpha-D-muramoyl-L-alanyl-gamma-D-glutamyl-meso-2,6-diaminopimelate + ADP + phosphate + H(+) [RHEA:23676]
  Cofactors: Mg(2+)
  Location: Cytoplasm
  Function: Catalyzes the addition of meso-diaminopimelic acid to the nucleotide precursor UDP-N-acetylmuramoyl-L-alanyl-D-glutamate (UMAG) in the biosynthesis of bacterial cell-wall peptidoglycan.
  Evidence for the pathway: by sequence model
Member: UDP-N-acetylglucosamine--N-acetylmuramyl-(pentapeptide) pyrophosphoryl-undecaprenol N-acetylglucosamine transferase, gene murG (alr0477), UniProt Q8YZI3, EC 2.4.1.227
  di-trans,octa-cis-undecaprenyl diphospho-N-acetyl-alpha-D-muramoyl-L-alanyl-D-glutamyl-meso-2,6-diaminopimeloyl-D-alanyl-D-alanine + UDP-N-acetyl-alpha-D-glucosamine = di-trans,octa-cis-undecaprenyl diphospho-[N-acetyl-alpha-D-glucosaminyl-(1->4)]-N-acetyl-alpha-D-muramoyl-L-alanyl-D-glutamyl-meso-2,6-diaminopimeloyl-D-alanyl-D-alanine + UDP + H(+) [RHEA:31227]
  Location: Cell inner membrane; Peripheral membrane protein; Cytoplasmic side
  Evidence for the pathway: by sequence model
Member: Glutamate racemase, gene murI (alr0094), UniProt Q9L870, EC 5.1.1.3
  L-glutamate = D-glutamate [RHEA:12813]
  Function: Provides the (R)-glutamate required for cell wall biosynthesis.
  Evidence for the pathway: by sequence model

Pathway: peptidoglycan biosynthesis (cell wall biogenesis) in Nostoc sp. (strain PCC 7120 / SAG 25.82 / UTEX 2576).
